Organism: Homo sapiens
Source: CellChatDB, pathway

Members (5):
1. EDN1, EDN2, EDN3, EDNRA, EDNRB

Category: EDN